Ortholog: ATP-dependent Lon protease
KEGG ortholog K04076
Symbol: lonB
EC: 3.4.21.53

Functional classification
- KEGG Orthology (KO) > Brite Hierarchies > Protein families: metabolism > Peptidases and inhibitors
- Enzymes > 3. Hydrolases > 3.4  Acting on peptide bonds (peptidases) > 3.4.21  Serine endopeptidases > 3.4.21.53  endopeptidase La
- Peptidases and inhibitors > Serine peptidases > Family S16: lon protease family

Genes in model organisms
- Bacillus subtilis subsp. subtilis 168: lonB

Cross-references
- COG: COG1067

References
- Besche H and Zwickl P. The Thermoplasma acidophilum Lon protease has a Ser-Lys dyad active site. Eur J Biochem 271:4361-5 (2004) PMID:15560777
